# poly(3-hydroxyalkanoic acid) synthase 1 (phaC1, PA5056); also called phaA

Organism: Pseudomonas aeruginosa PAO1
Location: Cytoplasmic
General function: poly-hydroxybutyrate biosynthetic process
Specific function: transferase activity, transferring acyl groups